ModelSEED biochemistry: reactions without an EC number (Primary Database) (part 37 of 108)

21104 reactions.

S-Adenosyl-L-methionine + Matairesinol <=> S-Adenosyl-homocysteine + H+ + (-)-isoarctigenin
  matairesinol 4-methyltransferase, rxn45864; MetaCyc RXN-16365
H2O + Long-Chain-Acyl-ACPs <=> H+ + ACP + Long-Chain-Fatty-Acids
  unnamed reaction, rxn45865; MetaCyc RXN-17108; not balanced as written (MI:C:-3/H:-4/N:-1/O:-1/R:-1|CI:-2)
3-C-gluc-tautomer-2-hydroxyflavanones <=> H2O + H+ + 8-C-glucosyl-flavone
  unnamed reaction, rxn45868; MetaCyc RXN-18755
O2 + Chlorophyllide <=> Mg + Dinoflagellate luciferin
  unnamed reaction, rxn45869; MetaCyc RXN-18837; not balanced as written (MI:C:-2/H:5/O:-1|CI:1)
H2O + beta-Cellobiose => 2 D-Glucose
  unnamed reaction, rxn45870; dG'0 -2.4 +/- 0.6 kcal/mol (openTECR); MetaCyc RXN-10773
ADP + Phosphate + L-Glutamate5-semialdehyde => ATP + NADPH + L-Glutamate + H+
  unnamed reaction, rxn45871; MetaCyc PROLINE-MULTI; not balanced as written (MI:C:-21/H:-25/N:-7/O:-17/P:-3|CI:3)
(3R)-hydroxyadrenoyl-CoA <=> H2O + (2E,7Z,10Z,13Z,16Z)-docosa-2,7,10,13,16-pentaenoyl-CoA
  unnamed reaction, rxn45872; dG'0 0.6 +/- 0.4 kcal/mol (eQuilibrator); MetaCyc RXN-16113; Rhea 39327, 39328, 39329, 39330
H2O + tetracenomycin A2 epoxyquinone <=> 4-dehydro-tetracenomycin C
  unnamed reaction, rxn45873; MetaCyc RXN-18106
S-Adenosyl-L-methionine + thiophenol <=> S-Adenosyl-homocysteine + (methylsulfanyl)benzene
  unnamed reaction, rxn45874; MetaCyc RXN-13726
O2 + Caffeyl aldehyde => H+ + (2E,4Z,6E)-5-formyl-2-hydroxy-8-oxoocta-2,4,6-trienoate
  unnamed reaction, rxn45875; MetaCyc RXN-16813
CoA + Pyruvate + 2 Oxidized-ferredoxins <=> CO2 + Acetyl-CoA + H+ + 2 Reduced-ferredoxins
  unnamed reaction, rxn45876; MetaCyc PYRUFLAVREDUCT-RXN
2 ATP + 5 H+ + 2 Protein-Histidines + Reduced-Flavoproteins + 2 CPD-20918 <=> 2 Triphosphate + 4 RH + Oxidized-Flavoproteins + 2 B12-Methylmalonyl-CoA-Mutase
  unnamed reaction, rxn45878; MetaCyc RXN-19369
H2O2 + 2 Luteolin 7-O-beta-D-diglucuronide => 2 H2O + 4 H+ + 2 a-radical-of-luteolin-7-iOi-diglucuronid
  luteolin-7-O-diglucuronide peroxidase, rxn45879; MetaCyc RXN-15288
UDPglucuronate + 3-hydroxy-urolithin => UDP + H+ + urolithin B 3-O-glucuronide
  unnamed reaction, rxn45882; dG'0 -17.4 +/- 0.5 kcal/mol (eQuilibrator); MetaCyc RXN-19227
O2 + Reduced flavin + cotinine <=> H2O + H+ + Flavin + N'-hydroxymethyl-norcotinine
  unnamed reaction, rxn45885; MetaCyc RXN66-169
Fusaric acid => fusarinolate
  unnamed reaction, rxn45888; MetaCyc RXN-16719; not balanced as written (MI:O:1)
O2 + Donor-H2 + deoxyflexixanthin <=> H2O + Acceptor + flexixanthin
  unnamed reaction, rxn45889; MetaCyc RXN-19183; not balanced as written (CPDFORMERROR)
ACP + Long-chain-fatty-acyl-AMPs <=> AMP + H+ + Long-Chain-Acyl-ACPs
  unnamed reaction, rxn45893; MetaCyc RXN-18534; not balanced as written (MI:C:3/H:4/N:1/O:1/R:1|CI:2)
H2O + NADP + pseudopaline <=> NADPH + 2-Oxoglutarate + 2 H+ + (2S)-2-amino-4-{[(1S)-1-carboxy-2-(1H-imidazol-4-yl)ethyl]amino}butanoate
  unnamed reaction, rxn45895; MetaCyc RXN-19825; Rhea 59784, 59785, 59786, 59787; not balanced as written (MI:-:-2/H:1|CI:1)
beta-D-Galactosyl-1,3-N-acetyl-D-galactosaminyl-R + GDP-beta-L-fucose <=> GDP + H+ + Type-3-H-Antigen
  unnamed reaction, rxn45896; MetaCyc RXN-18237
2 Acceptor + Carotenoid-beta-end-group <=> 2 Donor-H2 + Carotenoid-phi-end-group
  unnamed reaction, rxn45897; MetaCyc RXN-19143; not balanced as written (CPDFORMERROR)
O2 + L-Tryptophan + H+ + Cl- + FADH2 => 2 H2O + FAD + 6-chloro-L-tryptophan
  unnamed reaction, rxn45898; MetaCyc RXN-19121; Rhea 55900, 55901, 55902, 55903
L-Threonine <=> H2O + 2-Aminobut-2-enoate
  unnamed reaction, rxn45899; MetaCyc RXN-15122
H2O + Aminopeptidase-Substrates <=> H+ + Amino-Acids-20 + Peptides-holder
  unnamed reaction, rxn45900; MetaCyc RXN0-5052
Acetyl-CoA + andilesin A <=> CoA + acetyl-andilesin A
  unnamed reaction, rxn45901; MetaCyc RXN-16090
Nicotinate ribonucleotide + 2-methyladenine <=> H+ + Niacin + 2-methyladenine ribotide phosphate
  unnamed reaction, rxn45902; MetaCyc RXN-19316
NADPH + H+ + (2E,11Z)-icosa-2,11-dienoyl-CoA => NADP + Icosenoyl-CoA
  unnamed reaction, rxn45904; dG'0 -15.5 +/- 0.4 kcal/mol (eQuilibrator); MetaCyc RXN-14486; Rhea 39251, 39252, 39253, 39254
H2O + L-methionyl-L-cysteinyl-Protein <=> L-Methionine + N-terminal-L-cysteine
  unnamed reaction, rxn45905; MetaCyc RXN-17874
H2O + C30-mycocerosyl-MAS <=> H+ + ACP + (2R,4R,6R,8R)-2,4,6,8-tetramethylhexacosanoate
  unnamed reaction, rxn45906; MetaCyc RXN-17250; not balanced as written (MI:C:-3/H:-4/N:-1/O:-1/R:-1|CI:-2)
NH3 + Pyruvate + 2-(hydroxysulfanyl)hercynine => H2O + H+ + S-(hercyn-2-yl)-L-cysteine S-oxide
  unnamed reaction, rxn45907; MetaCyc RXN-18088; Rhea 52780, 52781, 52782, 52783
2 NADP + (+)-epigallocatechin <=> 2 NADPH + 3 H+ + Ephdine
  unnamed reaction, rxn45909; MetaCyc RXN-17722
2 O2 + 2 Reduced flavin + 3alpha-hydroxy-ent-cassa-12,15-diene <=> 3 H2O + 2 H+ + 2 Flavin + (3alpha,14alpha)-3-hydroxy-14-methyl-13-vinylpodocarp-12-en-11-one
  unnamed reaction, rxn45910; MetaCyc RXN-15445
beta-D-Galactosyl-1,4-N-acetyl-D-glucosaminyl-glycoprotein + GDP-beta-L-fucose <=> GDP + H+ + CPD-8594
  unnamed reaction, rxn45912; MetaCyc GALACTOSIDE-3-FUCOSYLTRANSFERASE-RXN
ATP + Watasenia luciferin => PPi + adenylylcoelenterazine disulfonate
  unnamed reaction, rxn45913; MetaCyc RXN-18871
dTDP-D-fucose + NAD-P-OR-NOP <=> H+ + dTDP-4-oxo-6-deoxy-D-glucose + NADH-P-OR-NOP
  unnamed reaction, rxn45914; MetaCyc RXN-14532
2-chloro-2-(4-chloro-5-oxo-2H-furan-2-yl)acetate <=> H+ + Cl- + trans-2-Chlorodienelactone
  unnamed reaction, rxn45915; MetaCyc RXN-18361
3 H+ + 3-Prime-Phosphate-Terminated-RNAs + RNA-Ligase-L-lysine-adenylate <=> BCCP-monomers + RNA-with-3-prime-pp-5-prime-A-cap
  unnamed reaction, rxn45917; MetaCyc RXN-17929
3 H2O + pyrrothine => Cystine
  unnamed reaction, rxn45919; MetaCyc RXN-16657
H2O + N-Substituted-Aminoacyl-tRNA <=> N-Substituted-Amino-Acids + tRNAs
  unnamed reaction, rxn45920; MetaCyc AMINOCYL-TRNA-HYDROLASE-RXN
14 NADPH + 21 H+ + 7 D-methylmalonyl-CoA + Palmitoyl-ACP <=> 7 H2O + 14 NADP + 7 CoA + 7 CO2 + C37-phthioceranyl-PKS2
  unnamed reaction, rxn45922; MetaCyc RXN-17202; not balanced as written (MI:C:3/H:5/N:1/O:1/R:1|CI:2)
H2O + NADP + yersinopine <=> NADPH + Pyruvate + 2 H+ + (2S)-2-amino-4-{[(1S)-1-carboxy-2-(1H-imidazol-4-yl)ethyl]amino}butanoate
  unnamed reaction, rxn45923; MetaCyc RXN-19826; Rhea 59792, 59793, 59794, 59795
Donor-H2 + 5,6-dihydro-2-naphthoyl-CoA <=> Acceptor + 5,6,7,8-tetrahydro-2-naphthoayl-coenzyme A
  unnamed reaction, rxn45924; MetaCyc RXN-16239; not balanced as written (CPDFORMERROR)
NADP + Galactose <=> NADPH + H+ + 3-Keto-beta-D-galactose
  unnamed reaction, rxn45925; dG'0 0.7 +/- 0.6 kcal/mol (eQuilibrator); MetaCyc KETOGAL-DEHYDROXY-RXN
Cystine + Red-Thioredoxin <=> 2 L-Cysteine + Ox-Thioredoxin
  unnamed reaction, rxn45926; MetaCyc RXN-14498
H2O + DNA-With-GO <=> 8-Oxoguanine + DNA-containing-a-Apyrimidinic-Sites
  unnamed reaction, rxn45927; MetaCyc RXN-18435; not balanced as written (MI:C:-10/H:-14/O:-10/P:-2/R:-2|CI:2)
1-carboxy-3-chloro-3,4-dihydroxycyclohexa-1,5-diene <=> H+ + Cl- + Protocatechuate
  unnamed reaction, rxn45928; MetaCyc RXN-10424
GDP-mannose + Mycoketide-Phosphates <=> GDP + CPD-18607
  mycoketide mannosyltranferase, rxn45931; MetaCyc RXN-17311
5a,11a-Dehydrooxytetracycline + Reduced-Factor-F420 <=> Oxytetracycline + Oxidized-Factor-F420
  unnamed reaction, rxn45932; MetaCyc RXN-17975
H2O2 + 1-(4-hydroxy-3-methoxyphenyl)-2-(2-methoxyphenoxy)propane-1,3-diol => H2O + Glycolaldehyde + Vanillin + Guaiacol
  unnamed reaction, rxn45935; MetaCyc RXN-17139; Rhea 22396, 22397, 22398, 22399
H2O + 1-Alkenylglycerophosphoethanolamines <=> H+ + Phosphoethanolamine + 1-Alkenyl-glycerol
  unnamed reaction, rxn45936; MetaCyc RXN-17738
NADPH + O2 + H+ + Luteolin => H2O + NADP + Hypolaetin
  luteolin 8-hydroxylase, rxn45937; MetaCyc RXN-15524
NADP + 3-Oxo-5-Alpha-Steroids <=> NADPH + H+ + 3-Oxo-Delta-4-Steroids
  unnamed reaction, rxn45938; MetaCyc 1.3.99.5-RXN; Rhea 54384, 54385, 54386, 54387
O2 + 2 H+ + 2 Reduced-ferredoxins + CPD-17293 <=> 2 H2O + 2 Oxidized-ferredoxins + CPD-17292
  unnamed reaction, rxn45939; MetaCyc RXN-16049
H2O + GTP + Pre-tRNA-3-prime-half-molecules + Pre-tRNA-5-prime-half-molecules <=> PPi + H+ + GMP + CPD0-2350
  unnamed reaction, rxn45940; MetaCyc RXN-17942
UDP-glucose + 2-Hydroxylamino-4,6-dinitrotoluene => UDP + H+ + 2-HADNT C-glucoside
  2-hydroxylamino-4,6-dinitrotoluene 3-C-glucosyltransferase, rxn45942; dG'0 -14.0 +/- 0.7 kcal/mol (eQuilibrator); MetaCyc RXN-9752
S-Adenosyl-L-methionine + CpG-Sites <=> S-Adenosyl-homocysteine + H+ + 5mCpG-sites
  unnamed reaction, rxn45943; MetaCyc RXN-15656
NADPH + H+ + Rattex => NADP
  unnamed reaction, rxn45944; MetaCyc RXN-8250; not balanced as written (MI:C:-9/H:-8/O:-2)
S-Adenosyl-L-methionine + 2-demethyl-4-amino-demethoxy-Q6H2 <=> S-Adenosyl-homocysteine + H+ + 2-hexaprenyl-3-methyl-6-methoxyaminophenol
  unnamed reaction, rxn45946; MetaCyc RXN-14296
Pheophorbide a <=> Pyropheophorbide a
  unnamed reaction, rxn45947; MetaCyc RXN-13940; not balanced as written (MI:C:-2/H:-2/O:-2)
CPD-19723 <=> H2O + 3-OH-Anthocyanidins
  unnamed reaction, rxn45950; MetaCyc RXN-18349
O2 + Donor-H2 + 3,4'-dihydroxy-4-keto-beta,beta-carotene <=> H2O + Acceptor + 3,4',4'-trihydroxy-4-keto-beta,beta-carotene
  unnamed reaction, rxn45952; MetaCyc RXN-18971; not balanced as written (CPDFORMERROR)
monoanhydrobacterioruberin <=> H2O + 2,2'-bis-(3-methylbut-2-enyl)-3,4,3',4'-tetradehydro-1,2,1',2'-tetrahydro-psi,psi-carotene-1,1-diol
  unnamed reaction, rxn45953; dG'0 1.6 +/- 0.5 kcal/mol (eQuilibrator); MetaCyc RXN-16710; Rhea 47272, 47273, 47274, 47275
O2 + 2 H+ + 2-trans,6-trans-Farnesol + 2 Reduced-ferredoxins <=> H2O + 2 Oxidized-ferredoxins + (2E,6E,10E)-2,6,10-trimethyldodeca-2,6,10-triene-1,12-diol
  unnamed reaction, rxn45954; MetaCyc RXN-16849
2-Chloroethanol + 2 Cytochromes-CL-Ox <=> 2 H+ + 2-Chloroethanal + 2 Cytochromes-CL-Red
  unnamed reaction, rxn45955; MetaCyc MOXXANAU-RXN
S-Adenosyl-homocysteine + mitomycin B => S-Adenosyl-L-methionine + H+ + 6-demethylmitomycin B
  unnamed reaction, rxn45956; MetaCyc RXN-16272
S-Adenosyl-L-methionine + (+)-Reticuline <=> S-Adenosyl-homocysteine + H+ + (1S)-1-(3-hydroxy-4-methoxybenzyl)-6-methoxy-2,2-dimethyl-1,2,3,4-tetrahydroisoquinolin-7-ol
  unnamed reaction, rxn45957; MetaCyc RXN-18426; Rhea 51520, 51521, 51522, 51523
5 NADPH + S-Adenosyl-L-methionine + Acetyl-CoA + 8 H+ + 5 Malonyl-CoA + ACP <=> 4 H2O + 5 NADP + 6 CoA + 5 CO2 + S-Adenosyl-homocysteine + CPD-17135
  desmethylbassionin synthetase, rxn45958; MetaCyc RXN-15894; not balanced as written (CI:1)
H2O + 2 NAD + H+ + 6,8-dihydroxypurine => 2 NADH + Urate
  unnamed reaction, rxn45959; MetaCyc RXN-8752; not balanced as written (CI:-2)
Phosphate + Man1GlcNAc2 <=> D-Mannose1-phosphate + Chitobiose
  unnamed reaction, rxn45960; dG'0 0.8 +/- 0.7 kcal/mol (eQuilibrator); MetaCyc RXN-16018
O2 + 3-Dehydro-6-deoxoteasterone + Reduced flavin <=> H2O + H+ + Flavin + 3-dehydro-6-hydroxyteasterone
  unnamed reaction, rxn45961; MetaCyc RXN-11535
O2 + 2 H+ + 2 Reduced-ferredoxins + CPD-17297 <=> 2 H2O + 2 Oxidized-ferredoxins + CPD-17298
  unnamed reaction, rxn45963; MetaCyc RXN-16052
H2O + 2-amino-4-({1-[(carboxymethyl)carbamoyl]-2-{[cyano(1H-indol-3-yl)methyl]sulfanyl}ethyl}carbamoyl)butanoic acid <=> L-Glutamate + 2-amino-4-[(1-carboxy-2-{[cyano(1H-indol-3-yl)methyl]sulfanyl}ethyl)carbamoyl]butanoic acid
  unnamed reaction, rxn45964; dG'0 -3.6 +/- 0.7 kcal/mol (eQuilibrator); MetaCyc RXN-11664; Rhea 52768, 52769, 52770, 52771
(S)-3-hydroxy-(7Z)-tetradecenoyl-CoA <=> H2O + (2E,7Z)-tetradecenoyl-CoA
  unnamed reaction, rxn45966; dG'0 0.6 +/- 0.4 kcal/mol (eQuilibrator); MetaCyc RXN-17793
H2O + CPD-18909 <=> 2 alpha-D-Mannose
  unnamed reaction, rxn45968; dG'0 -3.1 +/- 0.5 kcal/mol (eQuilibrator); MetaCyc RXN-17505
O2 + thiocoraline dithiol <=> H2O2 + thiocoraline
  unnamed reaction, rxn45971; MetaCyc RXN-17169
H2O + FAD + tRNA-containing-5-CarbMeAminome-2-ThioU <=> Glyoxalate + FADH2 + tRNA-Containing-5AminoMe-2-ThioUrdines
  unnamed reaction, rxn45972; MetaCyc RXN0-7081
H+ + Nitrate + Menaquinols <=> H2O + Nitrite + Menaquinones
  unnamed reaction, rxn45975; MetaCyc RXN-16471
H2O + D-tyrosyl-tRNA-Tyr <=> D-Tyrosine + TYR-tRNAs
  unnamed reaction, rxn45976; MetaCyc RXN-19727
GDP-mannose + Phosphatidyl-myo-inositol-6-acyl-mannose <=> GDP + H+ + Phosphatidyl-myo-inositol-Man-6-acyl-Man
  unnamed reaction, rxn45977; MetaCyc RXN-18610
Deoxyadenosine + 2 Hydrogen oxide => H2O + 2'-deoxyisoguanosine
  unnamed reaction, rxn45978; MetaCyc RXN-15140
O2 + 2 H+ + 1-Hexadecanoyl-2-(9Z-octadecenoyl)-sn-glycero-3-phosphocholine + 2 FERROCYTOCHROME-B5 <=> 2 H2O + 1-16:0-2-18:2-phosphatidylcholine + 2 FERRICYTOCHROME-B5
  unnamed reaction, rxn45979; MetaCyc RXN-8360
H2O + 7-Methylguanosine 5'-phosphate => Phosphate + 7-methylguanosine
  unnamed reaction, rxn45981; dG'0 -4.4 +/- 0.3 kcal/mol (eQuilibrator); MetaCyc RXN-14704
O2 + 2-hydroxy-3-[(1E)-3-oxoprop-1-en-1-yl]-2H-pyran-6-carboxylate => H2O2 + iso-arabidopaldehyde
  unnamed reaction, rxn45986; MetaCyc RXN-16815
O2 + 24,25-Dihydrolanosterol + Reduced flavin <=> H2O + H+ + Flavin + 4,4-dimethyl-14alpha-hydroxymethyl-5alpha-cholesta-8-en-3beta-ol
  24,25-dihydrolanosterol 14-hydroxylase, rxn45987; MetaCyc RXN66-11
3 H+ + 3-Hydroxy-L-1-pyrroline-5-carboxylate + 2 e- <=> trans-4-Hydroxy-L-proline
  unnamed reaction, rxn45989; MetaCyc RXN66-541; not balanced as written (MI:R:-2|CI:-2)
O2 + Protocatechuate => H+ + (2Z,4Z)-2-hydroxy-5-carboxymuconate-6-semialdehyde
  unnamed reaction, rxn45990; MetaCyc RXN-10882
Salicyl-threonyl-PmsG <=> H2O + Salicylmethyloxazolinyl-PmsG
  unnamed reaction, rxn45991; MetaCyc RXN-19437
3 O2 + 3 Reduced flavin + 14-alpha-methylsteroids <=> 4 H2O + Formate + 4 H+ + 3 Flavin + Delta-14-steroids
  unnamed reaction, rxn45992; MetaCyc RXN-13961
UDP-2,3-diacetamido-2,3-dideoxy-alpha-D-glucuronate + CPD-18231 <=> UDP + H+ + CPD-18232
  unnamed reaction, rxn45993; dG'0 -1.7 +/- 0.5 kcal/mol (eQuilibrator); MetaCyc RXN-16903
O2 + 4,4'-Diapolycopene + Donor-H2 <=> H2O + Acceptor + 4-hydroxy-4,4'-diapolycopene
  unnamed reaction, rxn45994; MetaCyc RXN-18986; not balanced as written (CPDFORMERROR)
NAD + 5Z-tetradec-5-enoyl-ACPs <=> NADH + H+ + 2E-5Z-tetradeca-2-5-dienoyl-ACPs
  unnamed reaction, rxn45997; MetaCyc RXN-16620
H+ + 2,3-O-phytanyl-sn-glycero-1-phosphoserine => CO2 + 2,3-O-phytanyl-sn-glycero-1-phosphoethanolamine
  unnamed reaction, rxn45998; MetaCyc RXN-14406
O2 + 4-Methylthiobutanaldoxime + Reduced flavin <=> H2O + H+ + Flavin + 4-methylthiobutanonitrile oxide
  unnamed reaction, rxn46000; MetaCyc RXN-11414
H2O + H+ + N-Acyl-L-glutamine <=> L-Glutamine + Carboxylates
  unnamed reaction, rxn46001; MetaCyc RXN-19541
H2O + ribose-5-phosphate => Phosphate + Ribose
  unnamed reaction, rxn46002; dG'0 -5.0 +/- 0.4 kcal/mol (eQuilibrator); MetaCyc RXN-14509
O2 + 2 H+ + alpha-hydroxyheme => H2O + CO + verdoheme
  unnamed reaction, rxn46003; MetaCyc RXN-18342
O2 + GSH + N-Benzylformamide + Reduced flavin <=> 2 H2O + H+ + Flavin + S-[(Z)-Phenylacetohydroximoyl]-L-glutathione
  unnamed reaction, rxn46004; MetaCyc RXN-18159
7,8-dihydroxy-3,4,15-triacetoxyscirpenol <=> 2 H+ + 3,4,15-triacetyl-nivalenol
  unnamed reaction, rxn46005; MetaCyc RXN-17050; not balanced as written (CI:2)
Adenosylcobinamide-GDP + 5-hydroxybenzimidazole ribotide phosphate <=> 3 H+ + GMP + Coalpha-[alpha-(5-hydroxybenzimidazolyl)]-Cobeta-adenosylcobamide 5'-phosphate
  unnamed reaction, rxn46006; MetaCyc RXN-19303; not balanced as written (MI:-:4/H:1)
H2O + NAD + O2 + CoA + 3-hydroxy-heptanoyl-CoA => NADH + Acetyl-CoA + H2O2 + H+ + CPD-15660
  unnamed reaction, rxn46007; MetaCyc RXN-14781
H+ + Farnesyldiphosphate + (31R)-8,12-diethylbacteriochlorophyllide d <=> PPi + (31R)-8,12-diethylbacteriochlorophyll d
  unnamed reaction, rxn46008; MetaCyc RXN-17438
H2O + GlcNAc-(1->4)-MurNAc-pentapeptide-diphosphoundecaprenol + CPD-19345 <=> 2 H+ + Bactoprenyl diphosphate + di-trans,poly-cis-Undecaprenyl phosphate + Minor-Teichoic-Bacillus-peptidoglycan
  unnamed reaction, rxn46010; MetaCyc RXN-18061
ETF-Oxidized + (7Z)-hexadec-7-enoyl-CoA <=> ETF-Reduced + (2E,7Z)-hexadecenoyl-CoA
  unnamed reaction, rxn46011; MetaCyc RXN-17779
3-sulfanylhexan-1-ol-[Cys] conjugate <=> Dehydroalanine + 3-sulfanylhexan-1-ol
  unnamed reaction, rxn46015; MetaCyc RXN-19548; Rhea 64768, 64769, 64770, 64771
L-Ascorbate + 2 H+ + indole-3-carbinonium ion => ascorbigen
  unnamed reaction, rxn46016; MetaCyc RXNQT-4358; not balanced as written (CI:-2)
Betanin + 1-Feruloyl-D-glucose <=> D-Glucose + lampranthin II
  1-O-feruloyl beta-glucose:betanin O-feruloyl transferase, rxn46017; dG'0 -1.7 +/- 0.4 kcal/mol (eQuilibrator); MetaCyc RXN-14449
UDP-D-galactopyranose + Ganglioside-GT2 <=> UDP + H+ + Ganglioside-GT1c
  unnamed reaction, rxn46021; MetaCyc RXN-18295; Rhea 47584, 47585, 47586, 47587
3,4,5,3',4',5'-hexahydroxydiphenate <=> 2 H2O + Ellagic acid
  unnamed reaction, rxn46023; MetaCyc RXN-16520
3,4-dihydroxybenzoate-adenylate + Holo-Aryl-Carrier-Proteins <=> AMP + H+ + 34-DHB-AsbD-Proteins
  unnamed reaction, rxn46025; MetaCyc RXN-10676
ATP + H+ + Molybdoenzyme molybdenum cofactor <=> PPi + MAD
  unnamed reaction, rxn46026; MetaCyc RXN-16427
NADP + D-arabinofuranose <=> NADPH + H+ + D-Arabinono-1,4-lactone
  D-arabinose 1-dehydrogenase [NADP+], rxn46027; dG'0 -2.2 +/- 0.5 kcal/mol (eQuilibrator); MetaCyc RXN-8776
O2 + H+ + Donor-H2 + 15-demethoxy-aclacinomycin A <=> H2O + CO2 + Acceptor + 10-decarboxymethyl, 10-hydroxyaclacinomycin A
  unnamed reaction, rxn46028; MetaCyc RXN-14864; not balanced as written (CPDFORMERROR)
O2 + H+ + Caffeine + NADH-P-OR-NOP <=> H2O + Formaldehyde + Theobromine + NAD-P-OR-NOP
  caffeine N1-demethylase (NADH), rxn46029; MetaCyc RXN-11513
S-Adenosyl-L-methionine + 2'-OH-BDE68 <=> S-Adenosyl-homocysteine + 1,5-dibromo-3-(2,4-dibromophenoxy)-2-methoxybenzene
  unnamed reaction, rxn46030; MetaCyc RXN-19107
Phloretate + ETF-Oxidized <=> 4-Coumarate + ETF-Reduced
  unnamed reaction, rxn46031; MetaCyc RXN-19888
O2 + FQA <=> H2O2 + fumiquinazoline C
  fumiquinazoline A oxidase, rxn46033; MetaCyc RXN-15749
O2 + 2-Oxoglutarate + (3S)-3-benzyl-4-methyl-3,4-dihydro-1H-1,4-benzodiazepine-2,5-dione => H2O + CO2 + Succinate + (Z)-dehydrocyclopeptine
  cyclopenin dioxygenase, rxn46034; MetaCyc RXN-16976
O2 + Donor-H2 + N-6-isopentyl adenosine-37 tRNA <=> H2O + Acceptor + Cis-Prenyl-tRNAs
  unnamed reaction, rxn46037; MetaCyc RXN-4544; not balanced as written (CPDFORMERROR)
1-5-L-Arabinooligosaccharides <=> alpha-L-Arabinose
  unnamed reaction, rxn46038; MetaCyc RXN-14892; not balanced as written (MI:C:-25/H:-38/O:-20/R:-2)
O2 + 4-mercaptobutanoate => H2O + H+ + 4-oxo-4-sulfanylbutanoate
  unnamed reaction, rxn46040; MetaCyc RXN-15368
7,8-dihydroxycalonectrin <=> 2 H+ + 3,15-acetyl-deoxynivalenol
  unnamed reaction, rxn46041; MetaCyc RXN-17044; not balanced as written (CI:2)
H2O + Dipeptides-With-C-Terminal-Arg <=> L-Arginine + Amino-Acids-20
  unnamed reaction, rxn46042; MetaCyc RXN-19941
Acceptor + indole-3-carbinol <=> Indole-3-carbaldehyde + Donor-H2
  unnamed reaction, rxn46043; MetaCyc RXNQT-4355; not balanced as written (CPDFORMERROR)
Acceptor + C78-alpha-mycolate-pks13 <=> Donor-H2
  3-oxo-C78-alpha-mycolate reductase, rxn46046; MetaCyc RXN1G-1486; not balanced as written (CPDFORMERROR)
3 O2 + 5 H+ + 6 Reduced-ferredoxins + candicinolide <=> 4 H2O + 6 Oxidized-ferredoxins + 18-carboxy candicinolide
  unnamed reaction, rxn46047; MetaCyc RXN-15975
D-Glucose + Hymecromone => H2O + 4-methylumbelliferyl glucoside
  unnamed reaction, rxn46049; dG'0 -13.6 +/- 0.4 kcal/mol (eQuilibrator); MetaCyc RXN-10769
O2 + Reduced flavin + (4aS,4bR,7S,8aR,10aS)-7-ethenyl-4b,7,10a-trimethyl-1-methylidene-decahydrophenanthrene <=> H2O + H+ + Flavin + 15,16-epoxydolabrene
  unnamed reaction, rxn46050; MetaCyc RXN-19636
1-O-Sinapoyl-beta-D-glucose + cyanidin 3-O-(6-O-beta-D-glucosyl-2-O-beta-D-xylosyl-beta-D-galactoside) <=> D-Glucose + H+ + cyanidin O-O-[6-O-(6-O-sinapoyl-beta-D-glucosyl)-2-O-beta-D-xylosyl-beta-D-galactoside]
  unnamed reaction, rxn46051; MetaCyc RXN-15322
ATP + 2-Oxoglutarate + UDP-4-amino-D-fucose <=> ADP + Phosphate + H+ + UDP-yelose
  unnamed reaction, rxn46053; dG'0 -5.6 +/- 0.7 kcal/mol (eQuilibrator); MetaCyc RXN-18326
H2O + N-3-epoxysuccinamoyl-DAP-DdaD <=> H+ + ACP + N-3-(R,R)-epoxysuccinamoyl-(S)-2,3-diaminopropanoate
  unnamed reaction, rxn46054; MetaCyc RXN-16990; not balanced as written (MI:C:-3/H:-4/N:-1/O:-1/R:-1|CI:-2)
4H-1-Bbenzopyran-4-one, 5-hydroxy-6,7-dimethoxy-2-(4-methoxyphenyl)- => 4H-1-benzopyran-4-one, 5,8-dihydroxy-6,7-dimethoxy-2-(4-methoxyphenyl)-
  unnamed reaction, rxn46055; MetaCyc RXN-14657; not balanced as written (MI:H:1/O:1|CI:1)
1-O-Sinapoyl-beta-D-glucose + Cyanidin 3-O-glucoside => H+ + Sinapate + cyanidin-3,5-diglucoside
  unnamed reaction, rxn46056; MetaCyc RXN-13967; Rhea 35427, 35428, 35429, 35430
O2 + 4'-O-Methylnorbelladine + Reduced flavin <=> 2 H2O + H+ + Flavin + noroxopluviine
  unnamed reaction, rxn46057; MetaCyc RXN-18128
Acetyl-CoA + (4'R, 9S,9aS)-1-hydroxy-4'-(2-[(1S)-1-hydroxyethyl]-4-oxo-3,4-dihydroquinazolin-3-yl)-2,2-dimethyl-1,2,3,9a-tetrahydrospiro9imidazolidino(1,2-a] indole-9,2'-oxolane]-3,5'-dione => CoA + tryptoquialanine
  unnamed reaction, rxn46058; MetaCyc RXN-16591
Acetyl-CoA + 5-aminosalicylate <=> CoA + 5-acetamido-2-hydroxybenzoate
  unnamed reaction, rxn46060; dG'0 -7.1 +/- 0.8 kcal/mol (eQuilibrator); MetaCyc RXN-19524
NADH + 2 H+ + 2,4-Dinitrophenol <=> NAD + Nitrite + PNP
  unnamed reaction, rxn46061; MetaCyc RXN-16307
UDP-L-rhamnose + QUOSP <=> UDP + quercetin 3-O-rhamnosyl(1->2)glucoside-7-O-rhamnoside
  unnamed reaction, rxn46062; MetaCyc RXN-14011
UDPglucuronate + Mycophenolate <=> UDP + Mycophenolic acid O-acyl-glucuronide
  unnamed reaction, rxn46064; dG'0 3.6 +/- 0.7 kcal/mol (eQuilibrator); MetaCyc RXN-13607; Rhea 63700, 63701, 63702, 63703
Jadomycin A + dTDP-beta-L-digitoxose <=> H+ + dTDP + Jadomycin B
  unnamed reaction, rxn46065; MetaCyc RXN-11995
O2 + (-)-ABA + Reduced flavin <=> H2O + H+ + Flavin + (2Z,4E)-5-[1-hydroxy-2-(hydroxymethyl)-6,6-dimethyl-4-oxocyclohex-2-en-1-yl]-3-methylpenta-2,4-dienoic acid
  aabscisic acid 7'-hydroxylase, rxn46067; MetaCyc RXN-16465
Fumarate + Caldariellaquinol => Succinate + caldariellaquinone
  unnamed reaction, rxn46068; dG'0 -1.1 +/- 0.6 kcal/mol (eQuilibrator); MetaCyc RXN-15378
ATP + H+ + 3,4-AHBA + NADH-P-OR-NOP <=> PPi + AMP + 3-amino-4-hydroxybenzaldehyde + NAD-P-OR-NOP
  3-amino-4-hydroxybenzaldehyde synthase, rxn46069; MetaCyc RXN-13867
ACP + cysteine-AMP <=> AMP + H+ + CPD-12087
  unnamed reaction, rxn46070; MetaCyc RXN-19463; not balanced as written (MI:C:3/H:4/N:1/O:1/R:1|CI:2)
O2 + 2 H+ + 1,2-(9Z,12Z-octadecadienoyl)-3-O-[alpha-D-galactosyl-(1->6)-O-beta-D-galactosyl]-sn-glycerol + 2 Reduced-ferredoxins <=> 2 H2O + 1-(9Z,12Z-octadecenoyl)-2-(9Z,12Z,15Z-octadecatrienoyl)-3-O-[alpha-D-galactosyl-(1->6)-O-beta-D-galactosyl]-sn-glycerol + 2 Oxidized-ferredoxins
  unnamed reaction, rxn46071; MetaCyc RXN-8313
hn + Adjacent-pyrimidine-dimer-in-DNA <=> DNA-Adjacent-Pyrimidines
  unnamed reaction, rxn46072; MetaCyc RXN-19243; not balanced as written (CPDFORMERROR)
(3R)-3-(2,4-dihydroxyphenyl)-3,4-dihydro-2H-1-benzopyran-4,7-diol => H2O + (6aR,11aR)-3,9-Dihydroxypterocarpan
  unnamed reaction, rxn46073; MetaCyc RXN-13699; Rhea 58928, 58929, 58930, 58931
O2 + Chrysoeriol + Reduced flavin <=> H2O + H+ + Flavin + 3'-O-Methyltricetin
  unnamed reaction, rxn46074; MetaCyc RXN-19652
Fe2-siderophores <=> Fe+2 + Siderophore
  unnamed reaction, rxn46075; MetaCyc RXN-14960; not balanced as written (CI:1)
Malonyl-acyl-carrierprotein- + a cis-delta5-C24:1-[acp] <=> CO2 + ACP + a cis-delta7-3-oxo-C26:1-[acp]
  cis-delta7-3-oxo-C26:1-[acyl-carrier protein] synthase, rxn46076; MetaCyc RXN1G-306
NADH + O2 + H+ + (+)-Limonene => H2O + NAD + (+)-perillyl alcohol
  D-limonene 7-hydroxylase, rxn46077; MetaCyc RXN-11493
D-Glucose + Quinol => H2O + Ursin
  unnamed reaction, rxn46078; dG'0 -13.8 +/- 0.4 kcal/mol (eQuilibrator); MetaCyc RXN-18846
H2O + PHOSPHO-NARL <=> Phosphate + H+ + NARL-MONOMER
  unnamed reaction, rxn46079; MetaCyc RXN0-7297; not balanced as written (CPDFORMERROR)
pendp + 2-hydroxy-5,10-diazaanthracene => PPi + 2-(geranylfernesyl)phenazine
  unnamed reaction, rxn46081; MetaCyc RXN-18523
Acetyl-CoA + L-methionyl-L-isoleucyl-Protein <=> CoA + H+
  unnamed reaction, rxn46085; MetaCyc RXN-17855; not balanced as written (MI:C:-13/H:-23/N:-2/O:-3/R:-1/S:-1)
2 NADPH + 2 H+ + 16-hydroxy-hexadecanoyl-CoA <=> 2 NADP + CoA + 1,16-hexadecandiol
  unnamed reaction, rxn46087; dG'0 -5.3 +/- 0.6 kcal/mol (eQuilibrator); MetaCyc RXN-16403
NADH + O2 + H+ + Caloxanthin => H2O + NAD + Nostoxanthin
  unnamed reaction, rxn46088; MetaCyc RXN-14017
O2 + 2-Oxoglutarate + 1-methyl-dAMP => CO2 + Succinate + Formaldehyde + H+ + dAMP
  unnamed reaction, rxn46090; MetaCyc RXN-18739
H+ + 4,6-dihydroxy-2-(hydroxymethyl)-3,5-dimethylbenzoate <=> H2O + 5,7-dihydroxy-4,6-dimethylphthalide
  unnamed reaction, rxn46091; MetaCyc RXN-16074
O2 + (15R)-hydroxyeicosapentaenoate => 15 epi-lipoxin B4
  unnamed reaction, rxn46092; MetaCyc RXN66-489
H2O + L-Glutamate + 2 Acceptor + 8-carboxy-8-demethylriboflavin 5'-phosphate <=> CO2 + 2-Oxoglutarate + 2 Donor-H2 + 8-amino-8-demethylriboflavin 5'-phosphate
  unnamed reaction, rxn46093; MetaCyc RXN-18507; not balanced as written (CPDFORMERROR)
O2 + 2 H+ + 1-(9Z,12Z-octadecadienoyl)-2-(7Z-hexadecenoyl)-3-O-beta-D-galactosyl-sn-glycerol + 2 Reduced-ferredoxins <=> 2 H2O + 1-(9Z,12Z-octadecadienoyl)-2-(7Z,10Z-hexadecadienoyl)-3-O-beta-D-galactosyl-sn-glycerol + 2 Oxidized-ferredoxins
  unnamed reaction, rxn46095; MetaCyc RXN-8305
H+ + NADH-P-OR-NOP + (8Z,11Z,14Z,17Z)-3-oxoicosa-8,11,14,17-tetraenoyl-CoA <=> NAD-P-OR-NOP + (3R,8Z,11Z,14Z,17Z)-3-hydroxyicosa-8,11,14,17-tetraenoyl-CoA
  unnamed reaction, rxn46098; MetaCyc RXN-16020
O2 + DHI + Donor-H2 <=> 2 H2O + Indole-5,6-quinone + Acceptor
  unnamed reaction, rxn46100; MetaCyc RXN-11404; not balanced as written (CPDFORMERROR)
UDPglucuronate + D-glucuronosyl-(4E)-4-methyl-6-(3-methyl-1,4-dioxonaphthalen-2-yl)hex-4-enoate <=> UDP + CPD-21318
  unnamed reaction, rxn46102; dG'0 3.6 +/- 0.7 kcal/mol (eQuilibrator); MetaCyc RXN-19679
4-Coumaroyl-CoA + Anthocyanidin-3,5-diglucoside <=> CoA + Anthocyanidin 3-glucoside-5-hydroxycinnamoylglucoside
  unnamed reaction, rxn46103; MetaCyc RXN-7945; not balanced as written (MI:H:-5/O:-2/R:6|CI:1)
O2 + (1R,10aS)-1,4,10,10a-tetrahydrophenazine-1,6-dicarboxylate => H2O2 + (5aS)-5,5a-dihydrophenazine-1,6-dicarboxylate
  unnamed reaction, rxn46104; MetaCyc RXN-17685; Rhea 49892, 49893, 49894, 49895
O2 + 2 H+ + 2 FERROCYTOCHROME-B5 + ergost-7-enol <=> 2 H2O + 2 FERRICYTOCHROME-B5 + ergosta-5,7-dienol
  unnamed reaction, rxn46108; MetaCyc RXN-13883
ATP + 2-Oxoglutarate + UDP-2-acetamido-4-amino-2,4,6-trideoxy-alpha-D-galactose <=> ADP + Phosphate + H+ + UDP-D-FucNAc-4N-(2)-oxoglutarate
  unnamed reaction, rxn46109; dG'0 -5.6 +/- 0.7 kcal/mol (eQuilibrator); MetaCyc RXN-18318
Isovitexin + UDP-D-galactopyranose => UDP + 2 H+ + isovitexin 7-O-galactoside
  unnamed reaction, rxn46110; MetaCyc RXN-16840
(2R,4S)-2-methyl-2,3,3,4-tetrahydroxytetrahydrofuran => H2O + 4-5-dihydroxy-2-3-pentanedione
  unnamed reaction, rxn46114; MetaCyc RXN-15982
3 DHB-glycyl-arginyl-DhbF <=> Corynebactin + 3 ACP
  unnamed reaction, rxn46115; MetaCyc RXN-19462; not balanced as written (MI:C:-9/H:-12/N:-3/O:-3/R:-3|CI:-6)
(2R,3R,4S,5S)1,3,4,5-tetrahydroxy-6-oxohexan-2-aminium => mannojirimycin
  unnamed reaction, rxn46116; MetaCyc RXN-15665
Formate + gamma-glutamyl cysteine peptide => gamma-L-glutamyl-(S)-2-carboxypropyl-L-cysteine
  unnamed reaction, rxn46117; dG'0 -13.8 +/- 0.5 kcal/mol (eQuilibrator); MetaCyc RXN-16191
L-Cysteine + Dopaquinone <=> 2-S-cysteinyldopa
  unnamed reaction, rxn46118; MetaCyc RXN-18899
H2O + Sanchinoside C1 => D-Glucose + Ginsenoside F1
  unnamed reaction, rxn46119; dG'0 -3.2 +/- 0.4 kcal/mol (eQuilibrator); MetaCyc RXN-14582
beta-D-allopyranose <=> beta-D-allofuranose
  unnamed reaction, rxn46120; dG'0 1.6 +/- 0.2 kcal/mol (eQuilibrator); MetaCyc RXN-15710; Rhea 25609, 25610, 25611, 25612
NAD + Glutaryl-ACP-methyl-esters <=> NADH + H+ + Enoylglutaryl-ACP-methyl-esters
  unnamed reaction, rxn46124; MetaCyc RXN-11478
H2O + 2-[(2'-methylsulfanyl)heptyl]maleate <=> 3-(7'-Methylthio)heptylmalate
  unnamed reaction, rxn46125; dG'0 0.2 +/- 0.5 kcal/mol (eQuilibrator); MetaCyc RXN-18193
H2O + propanamide => NH3 + Propionate
  unnamed reaction, rxn46126; dG'0 -4.7 +/- 1.1 kcal/mol (Group contribution); MetaCyc RXN-14727; Rhea 68112, 68113, 68114, 68115
(nothing) => 2-indolinone-3-acetate
  unnamed reaction, rxn46127; MetaCyc RXN-3182; not balanced as written (MI:C:-10/H:-8/N:-1/O:-3|CI:1)
5 NADPH + 10 H+ + 3 Malonyl-CoA + 17-4-hydroxyphenylheptadecanoyl-PpsAE <=> 2 H2O + 5 NADP + 5 CoA + 5 CO2 + phenolcarboxyphthiodiolenone-PpsAE-PKS
  unnamed reaction, rxn46129; MetaCyc RXN-17215; not balanced as written (MI:C:50/H:70/N:14/O:38/P:6/S:2|CI:-10)
indol-3-ylmethylisothiocyanate => 2 H+ + isothiocyanate + indole-3-carbinonium ion
  unnamed reaction, rxn46131; MetaCyc RXN-18230; not balanced as written (CI:2)
ATP + L-Threonine + CPD-17733 <=> ADP + Phosphate + H+ + CPD-17741
  exhinocandin synthetase, rxn46132; MetaCyc RXN-16501
O2 + 1-18:2-2-16:0-digalactosyldiacylglycerol + Donor-H2 <=> 2 H2O + Acceptor + 1-18:3-2-16:0-digalactosyldiacylglycerol
  unnamed reaction, rxn46136; MetaCyc RXN-8364; not balanced as written (CPDFORMERROR)
S-Adenosyl-L-methionine + 3,7,4'-trimethylquercetin 2'-O-beta-D-glucoside <=> S-Adenosyl-homocysteine + H+ + 3,7,3',4'-tetramethylquercetin 2'-O-beta-D-glucoside
  3,7,4'-methylquercetin 2'-O-glucoside 3'-O-methyltransferase, rxn46137; MetaCyc RXN-13846
H+ + RH + lesqueroloyl-CoA <=> CoA + CPD-17400
  unnamed reaction, rxn46138; MetaCyc RXN-16152; not balanced as written (CI:-1)
2 ATP + 2 H+ + 2 [corrinoid adenosyltranferase]-cob(I)inamide <=> 2 Triphosphate + 2 Adenosyl cobinamide + 2 RH
  unnamed reaction, rxn46140; MetaCyc RXN-19343
H2O + Neolinustatin <=> D-Glucose + Lotaustralin
  neolinustatin beta-diglucosidase, rxn46141; dG'0 -1.7 +/- 0.4 kcal/mol (eQuilibrator); MetaCyc RXN-13603
11-cis-Retinal + IRBPs <=> (nothing)
  unnamed reaction, rxn46142; MetaCyc RXN-12578; not balanced as written (CPDFORMERROR)
hn + Metarhodopsin-Rh1 <=> Rhodopsin-Rh1
  unnamed reaction, rxn46146; MetaCyc RXN-13354
12(S)-HPETE => H2O + 12-KETE
  unnamed reaction, rxn46147; MetaCyc RXN-14942; Rhea 37947, 37948, 37949, 37950
2 GSH + 3-benzyl-3,6-dihydroxy-6-(hydroxymethyl)-DKP <=> 2 H2O + 3-benzyl-3,6 -bis(glutathione)- 6-(hydroxymethyl)-DKP
  3-benzyl-3,6-dihydroxy-6-(hydroxymethyl)-diketopiperazine glutathione S-transferase, rxn46149; MetaCyc RXN-15680
NADP + 9-({(2E)-4-[(2S,3R,4R,5S)-3,4-dihydroxy-5-({(2S,3S)-3-[(2S,3S)-3-hydroxybutan-2-yl]oxiran-2-yl}methyl)tetrahydro-2H-pyran-2-yl]-3-methylbut-2-enoyl}oxy)nonanoate <=> NADPH + H+ + mupirocin F1
  unnamed reaction, rxn46150; dG'0 2.2 +/- 0.4 kcal/mol (eQuilibrator); MetaCyc RXN-19861
4alpha-hydroxy-5,6,7,8-tetrahydrobiopterin <=> H2O + 7,8-Dihydrobiopterin
  unnamed reaction, rxn46151; MetaCyc RXN-7908
O2 + 2 H+ + Calcidiol + 2 Reduced-adrenal-ferredoxins <=> H2O + Secalciferol + 2 Oxidized-adrenal-ferredoxins
  unnamed reaction, rxn46152; MetaCyc RXN-12069
H2O + Large-peptides <=> 2 Small-peptides
  unnamed reaction, rxn46153; MetaCyc RXN-11199; not balanced as written (CPDFORMERROR)
NAD + (2S,3R)-2-[(2-aminophenyl)amino]-3-carboxy-3-hydroxypropanoate <=> NADH + H+ + (2S,3R)-2-[(2-aminophenyl)amino]-3-carboxy-3-oxopropanoate
  unnamed reaction, rxn46154; dG'0 6.4 +/- 0.3 kcal/mol (eQuilibrator); MetaCyc RXN-17145
H2O + S-Adenosyl-L-methionine + Bacteriochlorophyllide-d <=> L-Methionine + H+ + 5'-Deoxyadenosine + 7-hydroxy-bacteriochlorophyllide-d
  unnamed reaction, rxn46157; MetaCyc RXN-18423
ATP + CPD3DJ-82 <=> ADP + H+ + Plant-Ceramide-Phosphate
  unnamed reaction, rxn46159; MetaCyc RXN-7799
O2 + Donor-H2 + 8-hydroxy-trans-neoxanthin <=> H2O + Acceptor + 8,8-dihydroxy-trans-neoxanthin
  unnamed reaction, rxn46160; MetaCyc RXN-19205; not balanced as written (CPDFORMERROR)
S-Adenosyl-L-methionine + 3,5-Dihydroxybiphenyl <=> S-Adenosyl-homocysteine + H+ + 3-hydroxy-5-methoxybiphenyl
  unnamed reaction, rxn46163; MetaCyc RXN-17181
O2 + triostin A dithiol <=> H2O2 + triostin A
  unnamed reaction, rxn46164; MetaCyc RXN-17156
4-(L-Alanin-3-yl)-2-hydroxy-cis,cis-muconate 6-semialdehyde + Acceptor <=> Stizolobate + Donor-H2
  unnamed reaction, rxn46165; MetaCyc RXN-12858; not balanced as written (CPDFORMERROR)
L-1-PHOSPHATIDYL-ETHANOLAMINE + L-1-PHOSPHATIDYL-GLYCEROL <=> Aminoethanol + CARDIOLIPIN
  unnamed reaction, rxn46166; MetaCyc RXN0-7012
H2O + 7(8)-epoxy-17R-hydroxy-docosahexaenoate <=> 7S,8R,17R-trihydroxy-4Z,9E,11E,13Z,15E,19Z-docosahexaenoate
  unnamed reaction, rxn46167; dG'0 3.8 +/- 0.7 kcal/mol (eQuilibrator); MetaCyc RXN66-501
O2 + Indoleacetaldehyde + Donor-H2 <=> H2O + 3-Indoleglycolaldehyde + Acceptor
  unnamed reaction, rxn46168; MetaCyc RXN-5422; not balanced as written (CPDFORMERROR)
O2 + Methane + ETR-Quinols <=> H2O + Methanol + ETR-Quinones
  unnamed reaction, rxn46170; MetaCyc RXN-12219
H+ + 1-4-Dihydroxy-2-naphthoate + Acceptor <=> CO2 + 1,4-Naphthoquinone + Donor-H2
  unnamed reaction, rxn46172; MetaCyc RXN-9098; not balanced as written (CPDFORMERROR)
CoA + 2-Oxobutyrate + 2 Oxidized-ferredoxins <=> CO2 + H+ + Propionyl-CoA + 2 Reduced-ferredoxins
  unnamed reaction, rxn46173; MetaCyc 2-OXOBUTYRATE-SYNTHASE-RXN
O2 + H+ + 4alpha-formyl-5alpha-cholesta-7,24-dien-3beta-ol + 2 FERROCYTOCHROME-B5 <=> H2O + 4alpha-carboxy-5alpha-cholesta-7,24-dien-3beta-ol + 2 FERRICYTOCHROME-B5
  unnamed reaction, rxn46175; MetaCyc RXN-11958, RXN-21835